RHEA:65160: hexan-2-ol + benzoyl-CoA = hexan-2-yl benzoate + CoA

Left side:
- hexan-2-ol: CHEBI:88370; formula C6H14O, charge 0; SMILES CCCCC(C)O
- benzoyl-CoA [benzoyl-CoA(4−)]: CHEBI:57369; formula C28H36N7O17P3S, charge -4; SMILES CC(C)(COP(=O)([O-])OP(=O)([O-])OC[C@H]1O[C@@H](n2cnc3c(N)ncnc32)[C@H](O)[C@@H]1OP(=O)([O-])[O-])[C@@H](O)C(=O)NCCC(=O)NCCSC(=O)c1ccccc1
Right side:
- hexan-2-yl benzoate: CHEBI:156347; formula C13H18O2, charge 0; SMILES CCCCC(C)OC(=O)c1ccccc1
- CoA [coenzyme A(4−)]: CHEBI:57287; formula C21H32N7O16P3S, charge -4; SMILES CC(C)(COP(=O)([O-])OP(=O)([O-])OC[C@H]1O[C@@H](n2cnc3c(N)ncnc32)[C@H](O)[C@@H]1OP(=O)([O-])[O-])[C@@H](O)C(=O)NCCC(=O)NCCS
Reaction SMILES (left to right): CCCCC(C)O.CC(C)(COP(=O)([O-])OP(=O)([O-])OC[C@H]1O[C@@H](N2C=NC3=C2N=CN=C3N)[C@H](O)[C@@H]1OP(=O)([O-])[O-])[C@@H](O)C(=O)NCCC(=O)NCCSC(=O)C1=CC=CC=C1>>CCCCC(C)OC(=O)C1=CC=CC=C1.CC(C)(COP(=O)([O-])OP(=O)([O-])OC[C@H]1O[C@@H](N2C=NC3=C2N=CN=C3N)[C@H](O)[C@@H]1OP(=O)([O-])[O-])[C@@H](O)C(=O)NCCC(=O)NCCS
Status: approved, chemically balanced.

Literature: PMID:15286288
